LIPC (Homo sapiens): relations recorded in Comparative Toxicogenomics Database
This database curates links between chemicals and genes. Its gene-to-gene pairs are inferred by rule, often only because both genes are linked to the same chemical, so the cited papers may not show a direct effect.

LIPC catalyses a step that precedes the step catalysed by SCARB1 [PMID 12403660, 16030523, 17533223, 21291703].
LIPC changes the state of APOA1 [PMID 12403660, 16030523]; BID [PMID 12403660, 16030523, 20972769].
LIPC has its expression controlled by INS [PMID 28628672]; PPARA [PMID 19710929]; PPARD [PMID 16197558]; PPARG [PMID 16197558].
LIPC is affected by 17beta-estradiol [PMID 15961563]; 2,3,7,8-tetrachlorodibenzodioxine [PMID 19684285, 20106945, 21632981]; 3-isobutyl-1-methyl-7H-xanthine [PMID 28628672]; 8-Br-cAMP [PMID 22079614]; Arsenic [PMID 25304211]; GW 4064 [PMID 30611723]; GW 501516 [PMID 16197558]; N-Nitrosopyrrolidine [PMID 32234424]; O-methyleugenol [PMID 32234424]; Rosiglitazone [PMID 23150725]; aflatoxin B1 [PMID 27153756]; all-trans-retinoic acid [PMID 33167477]; aristolochic acid A [PMID 33212167]; atazanavir sulfate [PMID 33819548]; bazedoxifene [PMID 15961563]; benzo[a]pyrene [PMID 21632981, 26238291, 27901495, 32234424]; bezafibrate [PMID 3084275]; bisphenol A [PMID 28628672, 29275510, 30245210, 30903817]; bisphenol F [PMID 28628672]; butanal [PMID 26079696]; chenodeoxycholic acid [PMID 33819548]; ciglitazone [PMID 16197558]; copper(II) sulfate [PMID 19549813]; cyclosporin A [PMID 20106945, 25562108, 27989131, 33819548]; deoxycholic acid [PMID 33819548].
LIPC is affected by dexamethasone [PMID 28628672]; farnesol [PMID 30611723]; glycochenodeoxycholic acid [PMID 33819548]; glycocholic acid [PMID 33819548]; glycodeoxycholic acid [PMID 33819548]; indometacin [PMID 28628672]; isotretinoin [PMID 20436886]; nefazodone [PMID 33819548]; obeticholic acid [PMID 27939613]; oleic acid [PMID 30611723, 32918399]; paracetamol [PMID 17522070, 29067470, 29246445, 33819548]; perfluorooctanoic acid [PMID 19162173, 30657992, 37738295]; phenobarbital [PMID 19159669]; pirinixic acid [PMID 19710929]; quercetin [PMID 21632981]; silicon dioxide [PMID 25895662]; sorafenib [PMID 32918399]; tamoxifen [PMID 3108557]; tartrazine [PMID 33819548]; valproic acid [PMID 29154799, 29501571].